PCB 180 (part 13 of 17)
Mus musculus, Comparative Toxicogenomics Database, MeSH C410127

- [2,4,4'-trichlorobiphenyl co-treated with 2,5,2',5'-tetrachlorobiphenyl co-treated with 2,4,5,2',5'-pentachlorobiphenyl co-treated with 2,2',3',4,4',5-hexachlorobiphenyl co-treated with 2,4,5,2',4',5'-hexachlorobiphenyl co-treated with PCB 180] results in decreased expression of PTPRN2 mRNA (PMID 25510870)
- [2,4,4'-trichlorobiphenyl co-treated with 2,5,2',5'-tetrachlorobiphenyl co-treated with 2,4,5,2',5'-pentachlorobiphenyl co-treated with 2,2',3',4,4',5-hexachlorobiphenyl co-treated with 2,4,5,2',4',5'-hexachlorobiphenyl co-treated with PCB 180] results in increased expression of PTPRS mRNA (PMID 25510870)
- [2,4,4'-trichlorobiphenyl co-treated with 2,5,2',5'-tetrachlorobiphenyl co-treated with 2,4,5,2',5'-pentachlorobiphenyl co-treated with 2,2',3',4,4',5-hexachlorobiphenyl co-treated with 2,4,5,2',4',5'-hexachlorobiphenyl co-treated with PCB 180] results in decreased expression of PTPRU mRNA (PMID 25510870)
- [2,4,4'-trichlorobiphenyl co-treated with 2,5,2',5'-tetrachlorobiphenyl co-treated with 2,4,5,2',5'-pentachlorobiphenyl co-treated with 2,2',3',4,4',5-hexachlorobiphenyl co-treated with 2,4,5,2',4',5'-hexachlorobiphenyl co-treated with PCB 180] results in increased expression of PTTG1 mRNA (PMID 25510870)
- [2,4,4'-trichlorobiphenyl co-treated with 2,5,2',5'-tetrachlorobiphenyl co-treated with 2,4,5,2',5'-pentachlorobiphenyl co-treated with 2,2',3',4,4',5-hexachlorobiphenyl co-treated with 2,4,5,2',4',5'-hexachlorobiphenyl co-treated with PCB 180] results in decreased expression of PVALB mRNA (PMID 25510870)
- [2,4,4'-trichlorobiphenyl co-treated with 2,5,2',5'-tetrachlorobiphenyl co-treated with 2,4,5,2',5'-pentachlorobiphenyl co-treated with 2,2',3',4,4',5-hexachlorobiphenyl co-treated with 2,4,5,2',4',5'-hexachlorobiphenyl co-treated with PCB 180] results in decreased expression of PVR mRNA (PMID 25510870)
- [2,4,4'-trichlorobiphenyl co-treated with 2,5,2',5'-tetrachlorobiphenyl co-treated with 2,4,5,2',5'-pentachlorobiphenyl co-treated with 2,2',3',4,4',5-hexachlorobiphenyl co-treated with 2,4,5,2',4',5'-hexachlorobiphenyl co-treated with PCB 180] results in decreased expression of PXYLP1 mRNA (PMID 25510870)
- [2,4,4'-trichlorobiphenyl co-treated with 2,5,2',5'-tetrachlorobiphenyl co-treated with 2,4,5,2',5'-pentachlorobiphenyl co-treated with 2,2',3',4,4',5-hexachlorobiphenyl co-treated with 2,4,5,2',4',5'-hexachlorobiphenyl co-treated with PCB 180] results in decreased expression of QRFPR mRNA (PMID 25510870)
- [2,4,4'-trichlorobiphenyl co-treated with 2,5,2',5'-tetrachlorobiphenyl co-treated with 2,4,5,2',5'-pentachlorobiphenyl co-treated with 2,2',3',4,4',5-hexachlorobiphenyl co-treated with 2,4,5,2',4',5'-hexachlorobiphenyl co-treated with PCB 180] results in increased expression of QSER1 mRNA (PMID 25510870)
- [2,4,4'-trichlorobiphenyl co-treated with 2,5,2',5'-tetrachlorobiphenyl co-treated with 2,4,5,2',5'-pentachlorobiphenyl co-treated with 2,2',3',4,4',5-hexachlorobiphenyl co-treated with 2,4,5,2',4',5'-hexachlorobiphenyl co-treated with PCB 180] results in decreased expression of RAB4A mRNA (PMID 25510870)
- [2,4,4'-trichlorobiphenyl co-treated with 2,5,2',5'-tetrachlorobiphenyl co-treated with 2,4,5,2',5'-pentachlorobiphenyl co-treated with 2,2',3',4,4',5-hexachlorobiphenyl co-treated with 2,4,5,2',4',5'-hexachlorobiphenyl co-treated with PCB 180] results in decreased expression of RAB5B mRNA (PMID 25510870)
- [2,4,4'-trichlorobiphenyl co-treated with 2,5,2',5'-tetrachlorobiphenyl co-treated with 2,4,5,2',5'-pentachlorobiphenyl co-treated with 2,2',3',4,4',5-hexachlorobiphenyl co-treated with 2,4,5,2',4',5'-hexachlorobiphenyl co-treated with PCB 180] results in increased expression of RACGAP1 mRNA (PMID 25510870)
- [2,4,4'-trichlorobiphenyl co-treated with 2,5,2',5'-tetrachlorobiphenyl co-treated with 2,4,5,2',5'-pentachlorobiphenyl co-treated with 2,2',3',4,4',5-hexachlorobiphenyl co-treated with 2,4,5,2',4',5'-hexachlorobiphenyl co-treated with PCB 180] results in decreased expression of RAD21L mRNA (PMID 25510870)
- [2,4,4'-trichlorobiphenyl co-treated with 2,5,2',5'-tetrachlorobiphenyl co-treated with 2,4,5,2',5'-pentachlorobiphenyl co-treated with 2,2',3',4,4',5-hexachlorobiphenyl co-treated with 2,4,5,2',4',5'-hexachlorobiphenyl co-treated with PCB 180] results in increased expression of RAD51 mRNA (PMID 25510870)
- [2,4,4'-trichlorobiphenyl co-treated with 2,5,2',5'-tetrachlorobiphenyl co-treated with 2,4,5,2',5'-pentachlorobiphenyl co-treated with 2,2',3',4,4',5-hexachlorobiphenyl co-treated with 2,4,5,2',4',5'-hexachlorobiphenyl co-treated with PCB 180] results in increased expression of RAD51AP1 mRNA (PMID 25510870)
- [2,4,4'-trichlorobiphenyl co-treated with 2,5,2',5'-tetrachlorobiphenyl co-treated with 2,4,5,2',5'-pentachlorobiphenyl co-treated with 2,2',3',4,4',5-hexachlorobiphenyl co-treated with 2,4,5,2',4',5'-hexachlorobiphenyl co-treated with PCB 180] results in increased expression of RAD54B mRNA (PMID 25510870)
- [2,4,4'-trichlorobiphenyl co-treated with 2,5,2',5'-tetrachlorobiphenyl co-treated with 2,4,5,2',5'-pentachlorobiphenyl co-treated with 2,2',3',4,4',5-hexachlorobiphenyl co-treated with 2,4,5,2',4',5'-hexachlorobiphenyl co-treated with PCB 180] results in increased expression of RAG1 mRNA (PMID 25510870)
- [2,4,4'-trichlorobiphenyl co-treated with 2,5,2',5'-tetrachlorobiphenyl co-treated with 2,4,5,2',5'-pentachlorobiphenyl co-treated with 2,2',3',4,4',5-hexachlorobiphenyl co-treated with 2,4,5,2',4',5'-hexachlorobiphenyl co-treated with PCB 180] results in increased expression of RAI1 mRNA (PMID 25510870)
- [2,4,4'-trichlorobiphenyl co-treated with 2,5,2',5'-tetrachlorobiphenyl co-treated with 2,4,5,2',5'-pentachlorobiphenyl co-treated with 2,2',3',4,4',5-hexachlorobiphenyl co-treated with 2,4,5,2',4',5'-hexachlorobiphenyl co-treated with PCB 180] results in increased expression of RALGAPA2 mRNA (PMID 25510870)
- [2,4,4'-trichlorobiphenyl co-treated with 2,5,2',5'-tetrachlorobiphenyl co-treated with 2,4,5,2',5'-pentachlorobiphenyl co-treated with 2,2',3',4,4',5-hexachlorobiphenyl co-treated with 2,4,5,2',4',5'-hexachlorobiphenyl co-treated with PCB 180] results in decreased expression of RALYL mRNA (PMID 25510870)
- [2,4,4'-trichlorobiphenyl co-treated with 2,5,2',5'-tetrachlorobiphenyl co-treated with 2,4,5,2',5'-pentachlorobiphenyl co-treated with 2,2',3',4,4',5-hexachlorobiphenyl co-treated with 2,4,5,2',4',5'-hexachlorobiphenyl co-treated with PCB 180] results in decreased expression of RAP2C mRNA (PMID 25510870)
- [2,4,4'-trichlorobiphenyl co-treated with 2,5,2',5'-tetrachlorobiphenyl co-treated with 2,4,5,2',5'-pentachlorobiphenyl co-treated with 2,2',3',4,4',5-hexachlorobiphenyl co-treated with 2,4,5,2',4',5'-hexachlorobiphenyl co-treated with PCB 180] results in increased expression of RAPH1 mRNA (PMID 25510870)
- [2,4,4'-trichlorobiphenyl co-treated with 2,5,2',5'-tetrachlorobiphenyl co-treated with 2,4,5,2',5'-pentachlorobiphenyl co-treated with 2,2',3',4,4',5-hexachlorobiphenyl co-treated with 2,4,5,2',4',5'-hexachlorobiphenyl co-treated with PCB 180] results in increased expression of RASGRP1 mRNA (PMID 25510870)
- [2,4,4'-trichlorobiphenyl co-treated with 2,5,2',5'-tetrachlorobiphenyl co-treated with 2,4,5,2',5'-pentachlorobiphenyl co-treated with 2,2',3',4,4',5-hexachlorobiphenyl co-treated with 2,4,5,2',4',5'-hexachlorobiphenyl co-treated with PCB 180] results in decreased expression of RASGRP4 mRNA (PMID 25510870)
- [2,4,4'-trichlorobiphenyl co-treated with 2,5,2',5'-tetrachlorobiphenyl co-treated with 2,4,5,2',5'-pentachlorobiphenyl co-treated with 2,2',3',4,4',5-hexachlorobiphenyl co-treated with 2,4,5,2',4',5'-hexachlorobiphenyl co-treated with PCB 180] results in increased expression of RASSF3 mRNA (PMID 25510870)
- [2,4,4'-trichlorobiphenyl co-treated with 2,5,2',5'-tetrachlorobiphenyl co-treated with 2,4,5,2',5'-pentachlorobiphenyl co-treated with 2,2',3',4,4',5-hexachlorobiphenyl co-treated with 2,4,5,2',4',5'-hexachlorobiphenyl co-treated with PCB 180] results in increased expression of RASSF4 mRNA (PMID 25510870)
- [2,4,4'-trichlorobiphenyl co-treated with 2,5,2',5'-tetrachlorobiphenyl co-treated with 2,4,5,2',5'-pentachlorobiphenyl co-treated with 2,2',3',4,4',5-hexachlorobiphenyl co-treated with 2,4,5,2',4',5'-hexachlorobiphenyl co-treated with PCB 180] results in increased expression of RBL1 mRNA (PMID 25510870)
- [2,4,4'-trichlorobiphenyl co-treated with 2,5,2',5'-tetrachlorobiphenyl co-treated with 2,4,5,2',5'-pentachlorobiphenyl co-treated with 2,2',3',4,4',5-hexachlorobiphenyl co-treated with 2,4,5,2',4',5'-hexachlorobiphenyl co-treated with PCB 180] results in increased expression of RBM12B2 mRNA (PMID 25510870)
- [2,4,4'-trichlorobiphenyl co-treated with 2,5,2',5'-tetrachlorobiphenyl co-treated with 2,4,5,2',5'-pentachlorobiphenyl co-treated with 2,2',3',4,4',5-hexachlorobiphenyl co-treated with 2,4,5,2',4',5'-hexachlorobiphenyl co-treated with PCB 180] results in increased expression of RBM33 mRNA (PMID 25510870)
- [2,4,4'-trichlorobiphenyl co-treated with 2,5,2',5'-tetrachlorobiphenyl co-treated with 2,4,5,2',5'-pentachlorobiphenyl co-treated with 2,2',3',4,4',5-hexachlorobiphenyl co-treated with 2,4,5,2',4',5'-hexachlorobiphenyl co-treated with PCB 180] results in decreased expression of RBM41 mRNA (PMID 25510870)
- [2,4,4'-trichlorobiphenyl co-treated with 2,5,2',5'-tetrachlorobiphenyl co-treated with 2,4,5,2',5'-pentachlorobiphenyl co-treated with 2,2',3',4,4',5-hexachlorobiphenyl co-treated with 2,4,5,2',4',5'-hexachlorobiphenyl co-treated with PCB 180] results in increased expression of RBM4B mRNA (PMID 25510870)
- [2,4,4'-trichlorobiphenyl co-treated with 2,5,2',5'-tetrachlorobiphenyl co-treated with 2,4,5,2',5'-pentachlorobiphenyl co-treated with 2,2',3',4,4',5-hexachlorobiphenyl co-treated with 2,4,5,2',4',5'-hexachlorobiphenyl co-treated with PCB 180] results in increased expression of RBMS1 mRNA (PMID 25510870)
- [2,4,4'-trichlorobiphenyl co-treated with 2,5,2',5'-tetrachlorobiphenyl co-treated with 2,4,5,2',5'-pentachlorobiphenyl co-treated with 2,2',3',4,4',5-hexachlorobiphenyl co-treated with 2,4,5,2',4',5'-hexachlorobiphenyl co-treated with PCB 180] results in increased expression of RBMX mRNA (PMID 25510870)
- [2,4,4'-trichlorobiphenyl co-treated with 2,5,2',5'-tetrachlorobiphenyl co-treated with 2,4,5,2',5'-pentachlorobiphenyl co-treated with 2,2',3',4,4',5-hexachlorobiphenyl co-treated with 2,4,5,2',4',5'-hexachlorobiphenyl co-treated with PCB 180] results in decreased expression of RBP7 mRNA (PMID 25510870)
- [2,4,4'-trichlorobiphenyl co-treated with 2,5,2',5'-tetrachlorobiphenyl co-treated with 2,4,5,2',5'-pentachlorobiphenyl co-treated with 2,2',3',4,4',5-hexachlorobiphenyl co-treated with 2,4,5,2',4',5'-hexachlorobiphenyl co-treated with PCB 180] results in increased expression of RCOR2 mRNA (PMID 25510870)
- [2,4,4'-trichlorobiphenyl co-treated with 2,5,2',5'-tetrachlorobiphenyl co-treated with 2,4,5,2',5'-pentachlorobiphenyl co-treated with 2,2',3',4,4',5-hexachlorobiphenyl co-treated with 2,4,5,2',4',5'-hexachlorobiphenyl co-treated with PCB 180] results in increased expression of RCOR3 mRNA (PMID 25510870)
- [2,4,4'-trichlorobiphenyl co-treated with 2,5,2',5'-tetrachlorobiphenyl co-treated with 2,4,5,2',5'-pentachlorobiphenyl co-treated with 2,2',3',4,4',5-hexachlorobiphenyl co-treated with 2,4,5,2',4',5'-hexachlorobiphenyl co-treated with PCB 180] results in increased expression of RECQL4 mRNA (PMID 25510870)
- [2,4,4'-trichlorobiphenyl co-treated with 2,5,2',5'-tetrachlorobiphenyl co-treated with 2,4,5,2',5'-pentachlorobiphenyl co-treated with 2,2',3',4,4',5-hexachlorobiphenyl co-treated with 2,4,5,2',4',5'-hexachlorobiphenyl co-treated with PCB 180] results in decreased expression of REG1 mRNA (PMID 25510870)
- [2,4,5,2',4',5'-hexachlorobiphenyl co-treated with PCB 180 co-treated with 2,4,5,2',5'-pentachlorobiphenyl] inhibits the reaction [Lipopolysaccharides affects the localization of and results in increased activity of RELA protein] (PMID 26141388)
- [2,4,5,2',4',5'-hexachlorobiphenyl co-treated with PCB 180] inhibits the reaction [Lipopolysaccharides affects the localization of and results in increased activity of RELA protein] (PMID 26141388)
- [2,4,4'-trichlorobiphenyl co-treated with 2,5,2',5'-tetrachlorobiphenyl co-treated with 2,4,5,2',5'-pentachlorobiphenyl co-treated with 2,2',3',4,4',5-hexachlorobiphenyl co-treated with 2,4,5,2',4',5'-hexachlorobiphenyl co-treated with PCB 180] results in decreased expression of RELB mRNA (PMID 25510870)
- [2,4,4'-trichlorobiphenyl co-treated with 2,5,2',5'-tetrachlorobiphenyl co-treated with 2,4,5,2',5'-pentachlorobiphenyl co-treated with 2,2',3',4,4',5-hexachlorobiphenyl co-treated with 2,4,5,2',4',5'-hexachlorobiphenyl co-treated with PCB 180] results in decreased expression of RELL2 mRNA (PMID 25510870)
- [2,4,4'-trichlorobiphenyl co-treated with 2,5,2',5'-tetrachlorobiphenyl co-treated with 2,4,5,2',5'-pentachlorobiphenyl co-treated with 2,2',3',4,4',5-hexachlorobiphenyl co-treated with 2,4,5,2',4',5'-hexachlorobiphenyl co-treated with PCB 180] results in decreased expression of RERE mRNA (PMID 25510870)
- [2,4,4'-trichlorobiphenyl co-treated with 2,5,2',5'-tetrachlorobiphenyl co-treated with 2,4,5,2',5'-pentachlorobiphenyl co-treated with 2,2',3',4,4',5-hexachlorobiphenyl co-treated with 2,4,5,2',4',5'-hexachlorobiphenyl co-treated with PCB 180] results in increased expression of RET mRNA (PMID 25510870)
- [2,4,4'-trichlorobiphenyl co-treated with 2,5,2',5'-tetrachlorobiphenyl co-treated with 2,4,5,2',5'-pentachlorobiphenyl co-treated with 2,2',3',4,4',5-hexachlorobiphenyl co-treated with 2,4,5,2',4',5'-hexachlorobiphenyl co-treated with PCB 180] results in increased expression of RETNLA mRNA (PMID 25510870)
- [2,4,4'-trichlorobiphenyl co-treated with 2,5,2',5'-tetrachlorobiphenyl co-treated with 2,4,5,2',5'-pentachlorobiphenyl co-treated with 2,2',3',4,4',5-hexachlorobiphenyl co-treated with 2,4,5,2',4',5'-hexachlorobiphenyl co-treated with PCB 180] results in decreased expression of RETNLB mRNA (PMID 25510870)
- [2,4,4'-trichlorobiphenyl co-treated with 2,5,2',5'-tetrachlorobiphenyl co-treated with 2,4,5,2',5'-pentachlorobiphenyl co-treated with 2,2',3',4,4',5-hexachlorobiphenyl co-treated with 2,4,5,2',4',5'-hexachlorobiphenyl co-treated with PCB 180] results in increased expression of RETNLG mRNA (PMID 25510870)
- [2,4,4'-trichlorobiphenyl co-treated with 2,5,2',5'-tetrachlorobiphenyl co-treated with 2,4,5,2',5'-pentachlorobiphenyl co-treated with 2,2',3',4,4',5-hexachlorobiphenyl co-treated with 2,4,5,2',4',5'-hexachlorobiphenyl co-treated with PCB 180] results in increased expression of RFC3 mRNA (PMID 25510870)
- [2,4,4'-trichlorobiphenyl co-treated with 2,5,2',5'-tetrachlorobiphenyl co-treated with 2,4,5,2',5'-pentachlorobiphenyl co-treated with 2,2',3',4,4',5-hexachlorobiphenyl co-treated with 2,4,5,2',4',5'-hexachlorobiphenyl co-treated with PCB 180] results in decreased expression of RFFL mRNA (PMID 25510870)
- [2,4,4'-trichlorobiphenyl co-treated with 2,5,2',5'-tetrachlorobiphenyl co-treated with 2,4,5,2',5'-pentachlorobiphenyl co-treated with 2,2',3',4,4',5-hexachlorobiphenyl co-treated with 2,4,5,2',4',5'-hexachlorobiphenyl co-treated with PCB 180] results in increased expression of RFWD3 mRNA (PMID 25510870)
- [2,4,4'-trichlorobiphenyl co-treated with 2,5,2',5'-tetrachlorobiphenyl co-treated with 2,4,5,2',5'-pentachlorobiphenyl co-treated with 2,2',3',4,4',5-hexachlorobiphenyl co-treated with 2,4,5,2',4',5'-hexachlorobiphenyl co-treated with PCB 180] results in increased expression of RFX5 mRNA (PMID 25510870)
- [2,4,4'-trichlorobiphenyl co-treated with 2,5,2',5'-tetrachlorobiphenyl co-treated with 2,4,5,2',5'-pentachlorobiphenyl co-treated with 2,2',3',4,4',5-hexachlorobiphenyl co-treated with 2,4,5,2',4',5'-hexachlorobiphenyl co-treated with PCB 180] results in increased expression of RGS13 mRNA (PMID 25510870)
- [2,4,4'-trichlorobiphenyl co-treated with 2,5,2',5'-tetrachlorobiphenyl co-treated with 2,4,5,2',5'-pentachlorobiphenyl co-treated with 2,2',3',4,4',5-hexachlorobiphenyl co-treated with 2,4,5,2',4',5'-hexachlorobiphenyl co-treated with PCB 180] results in decreased expression of RGS7BP mRNA (PMID 25510870)
- [2,4,4'-trichlorobiphenyl co-treated with 2,5,2',5'-tetrachlorobiphenyl co-treated with 2,4,5,2',5'-pentachlorobiphenyl co-treated with 2,2',3',4,4',5-hexachlorobiphenyl co-treated with 2,4,5,2',4',5'-hexachlorobiphenyl co-treated with PCB 180] results in decreased expression of RGS8 mRNA (PMID 25510870)
- [2,4,4'-trichlorobiphenyl co-treated with 2,5,2',5'-tetrachlorobiphenyl co-treated with 2,4,5,2',5'-pentachlorobiphenyl co-treated with 2,2',3',4,4',5-hexachlorobiphenyl co-treated with 2,4,5,2',4',5'-hexachlorobiphenyl co-treated with PCB 180] results in decreased expression of RGS9 mRNA (PMID 25510870)
- [2,4,4'-trichlorobiphenyl co-treated with 2,5,2',5'-tetrachlorobiphenyl co-treated with 2,4,5,2',5'-pentachlorobiphenyl co-treated with 2,2',3',4,4',5-hexachlorobiphenyl co-treated with 2,4,5,2',4',5'-hexachlorobiphenyl co-treated with PCB 180] results in increased expression of RHOX2C mRNA (PMID 25510870)
- [2,4,4'-trichlorobiphenyl co-treated with 2,5,2',5'-tetrachlorobiphenyl co-treated with 2,4,5,2',5'-pentachlorobiphenyl co-treated with 2,2',3',4,4',5-hexachlorobiphenyl co-treated with 2,4,5,2',4',5'-hexachlorobiphenyl co-treated with PCB 180] results in decreased expression of RHOX3E mRNA (PMID 25510870)
- [2,4,4'-trichlorobiphenyl co-treated with 2,5,2',5'-tetrachlorobiphenyl co-treated with 2,4,5,2',5'-pentachlorobiphenyl co-treated with 2,2',3',4,4',5-hexachlorobiphenyl co-treated with 2,4,5,2',4',5'-hexachlorobiphenyl co-treated with PCB 180] results in decreased expression of RIMS1 mRNA (PMID 25510870)
- [2,4,4'-trichlorobiphenyl co-treated with 2,5,2',5'-tetrachlorobiphenyl co-treated with 2,4,5,2',5'-pentachlorobiphenyl co-treated with 2,2',3',4,4',5-hexachlorobiphenyl co-treated with 2,4,5,2',4',5'-hexachlorobiphenyl co-treated with PCB 180] results in decreased expression of RIPK4 mRNA (PMID 25510870)
- [2,4,4'-trichlorobiphenyl co-treated with 2,5,2',5'-tetrachlorobiphenyl co-treated with 2,4,5,2',5'-pentachlorobiphenyl co-treated with 2,2',3',4,4',5-hexachlorobiphenyl co-treated with 2,4,5,2',4',5'-hexachlorobiphenyl co-treated with PCB 180] results in decreased expression of RIT2 mRNA (PMID 25510870)
- [2,4,4'-trichlorobiphenyl co-treated with 2,5,2',5'-tetrachlorobiphenyl co-treated with 2,4,5,2',5'-pentachlorobiphenyl co-treated with 2,2',3',4,4',5-hexachlorobiphenyl co-treated with 2,4,5,2',4',5'-hexachlorobiphenyl co-treated with PCB 180] results in decreased expression of RMRP mRNA (PMID 25510870)
- [2,4,4'-trichlorobiphenyl co-treated with 2,5,2',5'-tetrachlorobiphenyl co-treated with 2,4,5,2',5'-pentachlorobiphenyl co-treated with 2,2',3',4,4',5-hexachlorobiphenyl co-treated with 2,4,5,2',4',5'-hexachlorobiphenyl co-treated with PCB 180] results in decreased expression of RNF112 mRNA (PMID 25510870)
- [2,4,4'-trichlorobiphenyl co-treated with 2,5,2',5'-tetrachlorobiphenyl co-treated with 2,4,5,2',5'-pentachlorobiphenyl co-treated with 2,2',3',4,4',5-hexachlorobiphenyl co-treated with 2,4,5,2',4',5'-hexachlorobiphenyl co-treated with PCB 180] results in decreased expression of RNF141 mRNA (PMID 25510870)
- [2,4,4'-trichlorobiphenyl co-treated with 2,5,2',5'-tetrachlorobiphenyl co-treated with 2,4,5,2',5'-pentachlorobiphenyl co-treated with 2,2',3',4,4',5-hexachlorobiphenyl co-treated with 2,4,5,2',4',5'-hexachlorobiphenyl co-treated with PCB 180] results in increased expression of RNF43 mRNA (PMID 25510870)
- [2,4,4'-trichlorobiphenyl co-treated with 2,5,2',5'-tetrachlorobiphenyl co-treated with 2,4,5,2',5'-pentachlorobiphenyl co-treated with 2,2',3',4,4',5-hexachlorobiphenyl co-treated with 2,4,5,2',4',5'-hexachlorobiphenyl co-treated with PCB 180] results in decreased expression of RNU1B6 mRNA (PMID 25510870)
- [2,4,4'-trichlorobiphenyl co-treated with 2,5,2',5'-tetrachlorobiphenyl co-treated with 2,4,5,2',5'-pentachlorobiphenyl co-treated with 2,2',3',4,4',5-hexachlorobiphenyl co-treated with 2,4,5,2',4',5'-hexachlorobiphenyl co-treated with PCB 180] results in increased expression of ROBO2 mRNA (PMID 25510870)
- [2,4,4'-trichlorobiphenyl co-treated with 2,5,2',5'-tetrachlorobiphenyl co-treated with 2,4,5,2',5'-pentachlorobiphenyl co-treated with 2,2',3',4,4',5-hexachlorobiphenyl co-treated with 2,4,5,2',4',5'-hexachlorobiphenyl co-treated with PCB 180] results in increased expression of ROBO4 mRNA (PMID 25510870)
- [2,4,4'-trichlorobiphenyl co-treated with 2,5,2',5'-tetrachlorobiphenyl co-treated with 2,4,5,2',5'-pentachlorobiphenyl co-treated with 2,2',3',4,4',5-hexachlorobiphenyl co-treated with 2,4,5,2',4',5'-hexachlorobiphenyl co-treated with PCB 180] results in decreased expression of RORA mRNA (PMID 25510870)
- [2,4,4'-trichlorobiphenyl co-treated with 2,5,2',5'-tetrachlorobiphenyl co-treated with 2,4,5,2',5'-pentachlorobiphenyl co-treated with 2,2',3',4,4',5-hexachlorobiphenyl co-treated with 2,4,5,2',4',5'-hexachlorobiphenyl co-treated with PCB 180] results in decreased expression of RP1L1 mRNA (PMID 25510870)
- [2,4,4'-trichlorobiphenyl co-treated with 2,5,2',5'-tetrachlorobiphenyl co-treated with 2,4,5,2',5'-pentachlorobiphenyl co-treated with 2,2',3',4,4',5-hexachlorobiphenyl co-treated with 2,4,5,2',4',5'-hexachlorobiphenyl co-treated with PCB 180] results in increased expression of RPGRIP1 mRNA (PMID 25510870)
- [2,4,4'-trichlorobiphenyl co-treated with 2,5,2',5'-tetrachlorobiphenyl co-treated with 2,4,5,2',5'-pentachlorobiphenyl co-treated with 2,2',3',4,4',5-hexachlorobiphenyl co-treated with 2,4,5,2',4',5'-hexachlorobiphenyl co-treated with PCB 180] results in decreased expression of RPL37A mRNA (PMID 25510870)
- [2,4,4'-trichlorobiphenyl co-treated with 2,5,2',5'-tetrachlorobiphenyl co-treated with 2,4,5,2',5'-pentachlorobiphenyl co-treated with 2,2',3',4,4',5-hexachlorobiphenyl co-treated with 2,4,5,2',4',5'-hexachlorobiphenyl co-treated with PCB 180] results in decreased expression of RPL41 mRNA (PMID 25510870)
- [2,4,4'-trichlorobiphenyl co-treated with 2,5,2',5'-tetrachlorobiphenyl co-treated with 2,4,5,2',5'-pentachlorobiphenyl co-treated with 2,2',3',4,4',5-hexachlorobiphenyl co-treated with 2,4,5,2',4',5'-hexachlorobiphenyl co-treated with PCB 180] results in decreased expression of RPLP1 mRNA (PMID 25510870)
- [2,4,4'-trichlorobiphenyl co-treated with 2,5,2',5'-tetrachlorobiphenyl co-treated with 2,4,5,2',5'-pentachlorobiphenyl co-treated with 2,2',3',4,4',5-hexachlorobiphenyl co-treated with 2,4,5,2',4',5'-hexachlorobiphenyl co-treated with PCB 180] results in decreased expression of RPRD1B mRNA (PMID 25510870)
- [2,4,4'-trichlorobiphenyl co-treated with 2,5,2',5'-tetrachlorobiphenyl co-treated with 2,4,5,2',5'-pentachlorobiphenyl co-treated with 2,2',3',4,4',5-hexachlorobiphenyl co-treated with 2,4,5,2',4',5'-hexachlorobiphenyl co-treated with PCB 180] results in decreased expression of RPS16 mRNA (PMID 25510870)
- [2,4,4'-trichlorobiphenyl co-treated with 2,5,2',5'-tetrachlorobiphenyl co-treated with 2,4,5,2',5'-pentachlorobiphenyl co-treated with 2,2',3',4,4',5-hexachlorobiphenyl co-treated with 2,4,5,2',4',5'-hexachlorobiphenyl co-treated with PCB 180] results in increased expression of RPS6KA3 mRNA (PMID 25510870)
- [2,4,4'-trichlorobiphenyl co-treated with 2,5,2',5'-tetrachlorobiphenyl co-treated with 2,4,5,2',5'-pentachlorobiphenyl co-treated with 2,2',3',4,4',5-hexachlorobiphenyl co-treated with 2,4,5,2',4',5'-hexachlorobiphenyl co-treated with PCB 180] results in decreased expression of RPS6KC1 mRNA (PMID 25510870)
- [2,4,4'-trichlorobiphenyl co-treated with 2,5,2',5'-tetrachlorobiphenyl co-treated with 2,4,5,2',5'-pentachlorobiphenyl co-treated with 2,2',3',4,4',5-hexachlorobiphenyl co-treated with 2,4,5,2',4',5'-hexachlorobiphenyl co-treated with PCB 180] results in increased expression of RRM1 mRNA (PMID 25510870)
- [2,4,4'-trichlorobiphenyl co-treated with 2,5,2',5'-tetrachlorobiphenyl co-treated with 2,4,5,2',5'-pentachlorobiphenyl co-treated with 2,2',3',4,4',5-hexachlorobiphenyl co-treated with 2,4,5,2',4',5'-hexachlorobiphenyl co-treated with PCB 180] results in increased expression of RRM2 mRNA (PMID 25510870)
- [2,4,4'-trichlorobiphenyl co-treated with 2,5,2',5'-tetrachlorobiphenyl co-treated with 2,4,5,2',5'-pentachlorobiphenyl co-treated with 2,2',3',4,4',5-hexachlorobiphenyl co-treated with 2,4,5,2',4',5'-hexachlorobiphenyl co-treated with PCB 180] results in decreased expression of RSAD1 mRNA (PMID 25510870)
- [2,4,4'-trichlorobiphenyl co-treated with 2,5,2',5'-tetrachlorobiphenyl co-treated with 2,4,5,2',5'-pentachlorobiphenyl co-treated with 2,2',3',4,4',5-hexachlorobiphenyl co-treated with 2,4,5,2',4',5'-hexachlorobiphenyl co-treated with PCB 180] results in decreased expression of RSLCAN18 mRNA (PMID 25510870)
- [2,4,4'-trichlorobiphenyl co-treated with 2,5,2',5'-tetrachlorobiphenyl co-treated with 2,4,5,2',5'-pentachlorobiphenyl co-treated with 2,2',3',4,4',5-hexachlorobiphenyl co-treated with 2,4,5,2',4',5'-hexachlorobiphenyl co-treated with PCB 180] results in decreased expression of RSPH9 mRNA (PMID 25510870)
- [2,4,4'-trichlorobiphenyl co-treated with 2,5,2',5'-tetrachlorobiphenyl co-treated with 2,4,5,2',5'-pentachlorobiphenyl co-treated with 2,2',3',4,4',5-hexachlorobiphenyl co-treated with 2,4,5,2',4',5'-hexachlorobiphenyl co-treated with PCB 180] results in increased expression of RSRC2 mRNA (PMID 25510870)
- [2,4,4'-trichlorobiphenyl co-treated with 2,5,2',5'-tetrachlorobiphenyl co-treated with 2,4,5,2',5'-pentachlorobiphenyl co-treated with 2,2',3',4,4',5-hexachlorobiphenyl co-treated with 2,4,5,2',4',5'-hexachlorobiphenyl co-treated with PCB 180] results in decreased expression of RTP2 mRNA (PMID 25510870)
- [2,4,4'-trichlorobiphenyl co-treated with 2,5,2',5'-tetrachlorobiphenyl co-treated with 2,4,5,2',5'-pentachlorobiphenyl co-treated with 2,2',3',4,4',5-hexachlorobiphenyl co-treated with 2,4,5,2',4',5'-hexachlorobiphenyl co-treated with PCB 180] results in increased expression of RUFY2 mRNA (PMID 25510870)
- [2,4,4'-trichlorobiphenyl co-treated with 2,5,2',5'-tetrachlorobiphenyl co-treated with 2,4,5,2',5'-pentachlorobiphenyl co-treated with 2,2',3',4,4',5-hexachlorobiphenyl co-treated with 2,4,5,2',4',5'-hexachlorobiphenyl co-treated with PCB 180] results in decreased expression of RUFY4 mRNA (PMID 25510870)
- [2,4,4'-trichlorobiphenyl co-treated with 2,5,2',5'-tetrachlorobiphenyl co-treated with 2,4,5,2',5'-pentachlorobiphenyl co-treated with 2,2',3',4,4',5-hexachlorobiphenyl co-treated with 2,4,5,2',4',5'-hexachlorobiphenyl co-treated with PCB 180] results in decreased expression of RUNX2 mRNA (PMID 25510870)
- [2,4,4'-trichlorobiphenyl co-treated with 2,5,2',5'-tetrachlorobiphenyl co-treated with 2,4,5,2',5'-pentachlorobiphenyl co-treated with 2,2',3',4,4',5-hexachlorobiphenyl co-treated with 2,4,5,2',4',5'-hexachlorobiphenyl co-treated with PCB 180] results in decreased expression of S100A11 mRNA (PMID 25510870)
- [2,4,4'-trichlorobiphenyl co-treated with 2,5,2',5'-tetrachlorobiphenyl co-treated with 2,4,5,2',5'-pentachlorobiphenyl co-treated with 2,2',3',4,4',5-hexachlorobiphenyl co-treated with 2,4,5,2',4',5'-hexachlorobiphenyl co-treated with PCB 180] results in decreased expression of S100PBP mRNA (PMID 25510870)
- [2,4,4'-trichlorobiphenyl co-treated with 2,5,2',5'-tetrachlorobiphenyl co-treated with 2,4,5,2',5'-pentachlorobiphenyl co-treated with 2,2',3',4,4',5-hexachlorobiphenyl co-treated with 2,4,5,2',4',5'-hexachlorobiphenyl co-treated with PCB 180] results in decreased expression of SAA2 mRNA (PMID 25510870)
- [2,4,4'-trichlorobiphenyl co-treated with 2,5,2',5'-tetrachlorobiphenyl co-treated with 2,4,5,2',5'-pentachlorobiphenyl co-treated with 2,2',3',4,4',5-hexachlorobiphenyl co-treated with 2,4,5,2',4',5'-hexachlorobiphenyl co-treated with PCB 180] results in increased expression of SACS mRNA (PMID 25510870)
- [2,4,4'-trichlorobiphenyl co-treated with 2,5,2',5'-tetrachlorobiphenyl co-treated with 2,4,5,2',5'-pentachlorobiphenyl co-treated with 2,2',3',4,4',5-hexachlorobiphenyl co-treated with 2,4,5,2',4',5'-hexachlorobiphenyl co-treated with PCB 180] results in increased expression of SATB2 mRNA (PMID 25510870)
- [2,4,4'-trichlorobiphenyl co-treated with 2,5,2',5'-tetrachlorobiphenyl co-treated with 2,4,5,2',5'-pentachlorobiphenyl co-treated with 2,2',3',4,4',5-hexachlorobiphenyl co-treated with 2,4,5,2',4',5'-hexachlorobiphenyl co-treated with PCB 180] results in decreased expression of SBSPON mRNA (PMID 25510870)
- [2,4,4'-trichlorobiphenyl co-treated with 2,5,2',5'-tetrachlorobiphenyl co-treated with 2,4,5,2',5'-pentachlorobiphenyl co-treated with 2,2',3',4,4',5-hexachlorobiphenyl co-treated with 2,4,5,2',4',5'-hexachlorobiphenyl co-treated with PCB 180] results in increased expression of SCARF1 mRNA (PMID 25510870)
- [2,4,4'-trichlorobiphenyl co-treated with 2,5,2',5'-tetrachlorobiphenyl co-treated with 2,4,5,2',5'-pentachlorobiphenyl co-treated with 2,2',3',4,4',5-hexachlorobiphenyl co-treated with 2,4,5,2',4',5'-hexachlorobiphenyl co-treated with PCB 180] results in decreased expression of SCD3 mRNA (PMID 25510870)
- [2,4,4'-trichlorobiphenyl co-treated with 2,5,2',5'-tetrachlorobiphenyl co-treated with 2,4,5,2',5'-pentachlorobiphenyl co-treated with 2,2',3',4,4',5-hexachlorobiphenyl co-treated with 2,4,5,2',4',5'-hexachlorobiphenyl co-treated with PCB 180] results in decreased expression of SCGB3A2 mRNA (PMID 25510870)
- [2,4,4'-trichlorobiphenyl co-treated with 2,5,2',5'-tetrachlorobiphenyl co-treated with 2,4,5,2',5'-pentachlorobiphenyl co-treated with 2,2',3',4,4',5-hexachlorobiphenyl co-treated with 2,4,5,2',4',5'-hexachlorobiphenyl co-treated with PCB 180] results in increased expression of SCML2 mRNA (PMID 25510870)
